microlissencephaly
Homo sapiens, PhosphoSitePlus disease-associated sites

Proteins with other changes (1):
- NDE1 (nudE neurodevelopment protein 1): T246-p  (T246 in maybe involved in disease); PMID 21529751
